Silencing of Receptor Tyrosine Kinase ROR1 Inhibits Tumor-Cell Proliferation via PI3K/AKT/mTOR Signaling Pathway in Lung Adenocarcinoma
Silencing of Receptor Tyrosine Kinase ROR1 Inhibits Tumor-Cell Proliferation via PI3K/AKT/mTOR Signaling Pathway in Lung Adenocarcinoma. Yanchun Liu, et al. PLoS One. 2015;10(5):e0127092. PMC4433279, F4

Activation of ROR1 significantly enhanced phosphorylation of both AKT and mTOR, and deactivated PTEN, a negative regulator of PI3K/AKT.

Candidate Homo sapiens genes, from OCR of the figure and alias matching: PTEN, MTOR, ROR1
